Regulation and Cell signaling

ModelSEED model template for fungi. Each reaction is followed by the functional roles that bring it into a model.

H2O + Pyruvate + Ubiquinone-8 => CO2 + Acetate + Ubiquinol-8 (rxn09167; conditional)
  requires: Pyruvate oxidase [ubiquinone, cytochrome] (EC 1.2.2.2) OR Pyruvate oxidase, CidC